Pathway figure: Integration of AMPK and mTORC1 signaling pathwaysUnder nutrient rich conditions, mTORC1 complex is activated via phosphorylation and results in the upregulation of anabolic pathways
Paper: Perspectives on whole body and tissue-specific metabolic flexibility and implications in cardiometabolic diseases. Jia-Hui Christy Ang, et al. Cell Rep Med. 2025 Sep 16;6(9). PMC12490259, F2

Caption: Integration of AMPK and mTORC1 signaling pathwaysUnder nutrient rich conditions, mTORC1 complex is activated via phosphorylation and results in the upregulation of anabolic pathways. In contrast to nutrient deficit conditions, AMPK pathway is upregulated and inhibits the mTORC1 pathway. Created in https://biorender.io
